L-isoleucine biosynthesis in Anaeromyxobacter dehalogenans (strain ATCC BAA-258 / DSM 21875 / 2CP-1)

Class: Amino-acid biosynthesis

Sub-pathway: L-isoleucine from 2-oxobutanoate
Step 2 of 4: Ketol-acid reductoisomerase (NADP(+)), gene ilvC (A2cp1_1987), UniProt B8J829, EC 1.1.1.86
  (2R)-2,3-dihydroxy-3-methylbutanoate + NADP(+) = (2S)-2-acetolactate + NADPH + H(+) [RHEA:22068]
  (2R,3R)-2,3-dihydroxy-3-methylpentanoate + NADP(+) = (S)-2-ethyl-2-hydroxy-3-oxobutanoate + NADPH + H(+) [RHEA:13493]
  Cofactors: Mg(2+)
  Evidence for the pathway: by sequence model
Step 3 of 4: Dihydroxy-acid dehydratase, gene ilvD (A2cp1_4263), UniProt B8JAT1, EC 4.2.1.9
  (2R)-2,3-dihydroxy-3-methylbutanoate => 3-methyl-2-oxobutanoate + H2O [RHEA:24809]
  (2R,3R)-2,3-dihydroxy-3-methylpentanoate => (S)-3-methyl-2-oxopentanoate + H2O [RHEA:27694]
  Cofactors: [2Fe-2S] cluster, Mg(2+)
  Evidence for the pathway: by sequence model
